Organism: Schizosaccharomyces pombe
Source: Gene Ontology annotations (PomBase) (part 2 of 2)

- SPOM_SPBC887.17 (SPBC887.17), transmembrane transporter: target of RNA polymerase II cis-regulatory region sequence-specific DNA binding, high-throughput direct assay, PMID 40015273
- SPOM_SPBP23A10.11C (SPBP23A10.11c), circularly permuted 1,3-beta-glucanase: target of RNA polymerase II cis-regulatory region sequence-specific DNA binding, high-throughput direct assay, PMID 40015273
- fet4 (SPBP26C9.03c), iron/zinc ion transporter: target of RNA polymerase II cis-regulatory region sequence-specific DNA binding, high-throughput direct assay, PMID 40015273
- SPOM_SPBPB7E8.02 (SPBPB7E8.02), PSP1 family protein: target of RNA polymerase II cis-regulatory region sequence-specific DNA binding, high-throughput direct assay, PMID 40015273
- drs1 (SPCC1223.07c), aspartate--tRNA (Asp) ligase Drs1: target of RNA polymerase II cis-regulatory region sequence-specific DNA binding, high-throughput direct assay, PMID 40015273
- dfr1 (SPCC1223.08c), dihydrofolate reductase/ lysophospholipase fusion protein Dfr1: target of RNA polymerase II cis-regulatory region sequence-specific DNA binding, high-throughput direct assay, PMID 40015273
- uro1 (SPCC1223.09), uricase: target of RNA polymerase II cis-regulatory region sequence-specific DNA binding, high-throughput direct assay, PMID 40015273
- SPOM_SPCC1235.01 (SPCC1235.01), uncharacterized protein: target of RNA polymerase II cis-regulatory region sequence-specific DNA binding, high-throughput direct assay, PMID 40015273
- mug146 (SPCC1235.12c), protein mug46: target of RNA polymerase II cis-regulatory region sequence-specific DNA binding, high-throughput direct assay, PMID 40015273
- wtf11 (SPCC1281.08), wtf element Wtf11: target of RNA polymerase II cis-regulatory region sequence-specific DNA binding, high-throughput direct assay, PMID 40015273
- fyu1 (SPCC1322.04), UTP-glucose-1-phosphate uridylyltransferase: target of RNA polymerase II cis-regulatory region sequence-specific DNA binding, high-throughput direct assay, PMID 40015273
- fil1 (SPCC1393.08), zf-GATA type transcription factor: target of RNA polymerase II cis-regulatory region sequence-specific DNA binding, high-throughput direct assay, PMID 40015273
- SPOM_SPCC13B11.02C (SPCC13B11.02c), uncharacterized protein: target of RNA polymerase II cis-regulatory region sequence-specific DNA binding, high-throughput direct assay, PMID 40015273
- SPOM_SPCC1529.01 (SPCC1529.01), transporter: target of RNA polymerase II cis-regulatory region sequence-specific DNA binding, high-throughput direct assay, PMID 40015273
- sap1 (SPCC1672.02c), switch-activating protein Sap1: target of RNA polymerase II cis-regulatory region sequence-specific DNA binding, high-throughput direct assay, PMID 40015273
- tim23 (SPCC16A11.09c), TIM23 translocase complex subunit Tim23: target of RNA polymerase II cis-regulatory region sequence-specific DNA binding, high-throughput direct assay, PMID 40015273
- oca8 (SPCC16A11.10c), cytochrome b5: target of RNA polymerase II cis-regulatory region sequence-specific DNA binding, high-throughput direct assay, PMID 40015273
- mrpl31 (SPCC16A11.11), mitochondrial 54S ribosomal protein mL60: target of RNA polymerase II cis-regulatory region sequence-specific DNA binding, high-throughput direct assay, PMID 40015273
- rsa4 (SPCC18.05c), ribosome biogenesis protein Rsa4: target of RNA polymerase II cis-regulatory region sequence-specific DNA binding, high-throughput direct assay, PMID 40015273
- caf1 (SPCC18.06c), CCR4-NOT core DEDD family RNase subunit Caf1: target of RNA polymerase II cis-regulatory region sequence-specific DNA binding, high-throughput direct assay, PMID 40015273
- gaf1 (SPCC1902.01), DNA-binding transcription factor, nutrient sensing, zf-GATA-type Gaf1: target of RNA polymerase II cis-regulatory region sequence-specific DNA binding, high-throughput direct assay, PMID 40015273
- cyc1 (SPCC191.07), cytochrome c: target of RNA polymerase II cis-regulatory region sequence-specific DNA binding, high-throughput direct assay, PMID 40015273
- lto1 (SPCC191.08), ribosome biogenesis protein Lto1: target of RNA polymerase II cis-regulatory region sequence-specific DNA binding, high-throughput direct assay, PMID 40015273
- pho843 (SPCC2H8.02), inorganic phosphate transporter: target of RNA polymerase II cis-regulatory region sequence-specific DNA binding, high-throughput direct assay, PMID 40015273
- pcm1 (SPCC330.10), mRNA 5'-cap (guanine-N7-)-methyltransferase Pcm1: target of RNA polymerase II cis-regulatory region sequence-specific DNA binding, high-throughput direct assay, PMID 40015273
- btb1 (SPCC330.11), BTB/POZ family ubiquitin-type ligase substrate adaptor Btb1: target of RNA polymerase II cis-regulatory region sequence-specific DNA binding, high-throughput direct assay, PMID 40015273
- dad5 (SPCC417.02), DASH complex subunit Dad5: target of RNA polymerase II cis-regulatory region sequence-specific DNA binding, high-throughput direct assay, PMID 40015273
- SPOM_SPCC417.15 (SPCC417.15), uncharacterized protein: target of RNA polymerase II cis-regulatory region sequence-specific DNA binding, high-throughput direct assay, PMID 40015273
- SPOM_SPCC417.16 (SPCC417.16), NADH:ubiquinone reductase complex subunit: target of RNA polymerase II cis-regulatory region sequence-specific DNA binding, high-throughput direct assay, PMID 40015273
- phf1 (SPCC4G3.07c), PHD finger domain-containing protein Phf1: target of RNA polymerase II cis-regulatory region sequence-specific DNA binding, high-throughput direct assay, PMID 40015273
- psk1 (SPCC4G3.08), serine/threonine protein kinase S6K family Psk1: target of RNA polymerase II cis-regulatory region sequence-specific DNA binding, high-throughput direct assay, PMID 40015273
- ght8 (SPCC548.06c), hexose transporter Ght8: target of RNA polymerase II cis-regulatory region sequence-specific DNA binding, high-throughput direct assay, PMID 40015273
- tpx1 (SPCC576.03c), thioredoxin peroxidase Tpx1: target of RNA polymerase II cis-regulatory region sequence-specific DNA binding, high-throughput direct assay, PMID 40015273
- SPOM_SPCC576.17C (SPCC576.17c), pyridoxamine/pyridoxine/pyridoxal transmembrane transporter: target of RNA polymerase II cis-regulatory region sequence-specific DNA binding, high-throughput direct assay, PMID 40015273
- gdh1 (SPCC622.12c), NADP-specific glutamate dehydrogenase Gdh1: target of RNA polymerase II cis-regulatory region sequence-specific DNA binding, high-throughput direct assay, PMID 40015273
- isa1 (SPCC645.03c), Fe-sulfur protein Isa1: target of RNA polymerase II cis-regulatory region sequence-specific DNA binding, high-throughput direct assay, PMID 40015273
- nse3 (SPCC645.04), Smc5-6 complex non-SMC MAGE family subunit Nse3: target of RNA polymerase II cis-regulatory region sequence-specific DNA binding, high-throughput direct assay, PMID 40015273
- ctt1 (SPCC757.07c), catalase A: target of RNA polymerase II cis-regulatory region sequence-specific DNA binding, high-throughput direct assay, PMID 40015273
- aah1 (SPCC757.12), GPI-anchored glycosyl hydrolase family 13 protein: target of RNA polymerase II cis-regulatory region sequence-specific DNA binding, high-throughput direct assay, PMID 40015273
- gcd1 (SPCC794.01c), glucose-6-phosphate 1-dehydrogenase: target of RNA polymerase II cis-regulatory region sequence-specific DNA binding, high-throughput direct assay, PMID 40015273
- wtf5 (SPCC794.02), wtf antidote-like meiotic drive suppressor Wtf5: target of RNA polymerase II cis-regulatory region sequence-specific DNA binding, high-throughput direct assay, PMID 40015273
- SPOM_SPCC794.04C (SPCC794.04c), transporter: target of RNA polymerase II cis-regulatory region sequence-specific DNA binding, high-throughput direct assay, PMID 40015273
- SPOM_SPCC794.16 (SPCC794.16), uncharacterized protein: target of RNA polymerase II cis-regulatory region sequence-specific DNA binding, high-throughput direct assay, PMID 40015273
- psy1 (SPCC825.03c), plasma membrane SNARE Psy1: target of RNA polymerase II cis-regulatory region sequence-specific DNA binding, high-throughput direct assay, PMID 40015273
- amt1 (SPCPB1C11.01), plasma membrane ammonium transmembrane transporter Amt1: target of RNA polymerase II cis-regulatory region sequence-specific DNA binding, high-throughput direct assay, PMID 40015273
- xks1 (SPCPJ732.02c), xylulose kinase: target of RNA polymerase II cis-regulatory region sequence-specific DNA binding, high-throughput direct assay, PMID 40015273
- meu15 (SPCPJ732.03), protein meu15: target of RNA polymerase II cis-regulatory region sequence-specific DNA binding, high-throughput direct assay, PMID 40015273
- SPOM_SPNCRNA.1054 (SPNCRNA.1054), ncRNA: target of RNA polymerase II cis-regulatory region sequence-specific DNA binding, high-throughput direct assay, PMID 40015273
- SPOM_SPNCRNA.1055 (SPNCRNA.1055), ncRNA: target of RNA polymerase II cis-regulatory region sequence-specific DNA binding, high-throughput direct assay, PMID 40015273
- SPOM_SPNCRNA.1056 (SPNCRNA.1056), ncRNA: target of RNA polymerase II cis-regulatory region sequence-specific DNA binding, high-throughput direct assay, PMID 40015273
- SPOM_SPNCRNA.1086 (SPNCRNA.1086), ncRNA: target of RNA polymerase II cis-regulatory region sequence-specific DNA binding, high-throughput direct assay, PMID 40015273
- SPOM_SPNCRNA.1116 (SPNCRNA.1116), ncRNA: target of RNA polymerase II cis-regulatory region sequence-specific DNA binding, high-throughput direct assay, PMID 40015273
- SPOM_SPNCRNA.1120 (SPNCRNA.1120), ncRNA: target of RNA polymerase II cis-regulatory region sequence-specific DNA binding, high-throughput direct assay, PMID 40015273
- SPOM_SPNCRNA.1158 (SPNCRNA.1158), ncRNA: target of RNA polymerase II cis-regulatory region sequence-specific DNA binding, high-throughput direct assay, PMID 40015273
- SPOM_SPNCRNA.1165 (SPNCRNA.1165), ncRNA: target of RNA polymerase II cis-regulatory region sequence-specific DNA binding, high-throughput direct assay, PMID 40015273
- SPOM_SPNCRNA.1195 (SPNCRNA.1195), ncRNA: target of RNA polymerase II cis-regulatory region sequence-specific DNA binding, high-throughput direct assay, PMID 40015273
- prl12 (SPNCRNA.12), ncRNA: target of RNA polymerase II cis-regulatory region sequence-specific DNA binding, high-throughput direct assay, PMID 40015273
- SPOM_SPNCRNA.1205 (SPNCRNA.1205), ncRNA: target of RNA polymerase II cis-regulatory region sequence-specific DNA binding, high-throughput direct assay, PMID 40015273
- SPOM_SPNCRNA.1218 (SPNCRNA.1218), ncRNA: target of RNA polymerase II cis-regulatory region sequence-specific DNA binding, high-throughput direct assay, PMID 40015273
- SPOM_SPNCRNA.122 (SPNCRNA.122), ncRNA: target of RNA polymerase II cis-regulatory region sequence-specific DNA binding, high-throughput direct assay, PMID 40015273
- SPOM_SPNCRNA.1236 (SPNCRNA.1236), ncRNA: target of RNA polymerase II cis-regulatory region sequence-specific DNA binding, high-throughput direct assay, PMID 40015273
- SPOM_SPNCRNA.1258 (SPNCRNA.1258), ncRNA: target of RNA polymerase II cis-regulatory region sequence-specific DNA binding, high-throughput direct assay, PMID 40015273
- SPOM_SPNCRNA.1259 (SPNCRNA.1259), ncRNA: target of RNA polymerase II cis-regulatory region sequence-specific DNA binding, high-throughput direct assay, PMID 40015273
- SPOM_SPNCRNA.1260 (SPNCRNA.1260), ncRNA: target of RNA polymerase II cis-regulatory region sequence-specific DNA binding, high-throughput direct assay, PMID 40015273
- SPOM_SPNCRNA.1313 (SPNCRNA.1313), ncRNA: target of RNA polymerase II cis-regulatory region sequence-specific DNA binding, high-throughput direct assay, PMID 40015273
- SPOM_SPNCRNA.1314 (SPNCRNA.1314), ncRNA: target of RNA polymerase II cis-regulatory region sequence-specific DNA binding, high-throughput direct assay, PMID 40015273
- SPOM_SPNCRNA.1318 (SPNCRNA.1318), ncRNA: target of RNA polymerase II cis-regulatory region sequence-specific DNA binding, high-throughput direct assay, PMID 40015273
- SPOM_SPNCRNA.1385 (SPNCRNA.1385), ncRNA: target of RNA polymerase II cis-regulatory region sequence-specific DNA binding, high-throughput direct assay, PMID 40015273
- SPOM_SPNCRNA.1389 (SPNCRNA.1389), ncRNA: target of RNA polymerase II cis-regulatory region sequence-specific DNA binding, high-throughput direct assay, PMID 40015273
- SPOM_SPNCRNA.1390 (SPNCRNA.1390), ncRNA: target of RNA polymerase II cis-regulatory region sequence-specific DNA binding, high-throughput direct assay, PMID 40015273
- SPOM_SPNCRNA.1415 (SPNCRNA.1415), ncRNA: target of RNA polymerase II cis-regulatory region sequence-specific DNA binding, high-throughput direct assay, PMID 40015273
- SPOM_SPNCRNA.1424 (SPNCRNA.1424), ncRNA: target of RNA polymerase II cis-regulatory region sequence-specific DNA binding, high-throughput direct assay, PMID 40015273
- SPOM_SPNCRNA.1425 (SPNCRNA.1425), ncRNA: target of RNA polymerase II cis-regulatory region sequence-specific DNA binding, high-throughput direct assay, PMID 40015273
- SPOM_SPNCRNA.1441 (SPNCRNA.1441), ncRNA: target of RNA polymerase II cis-regulatory region sequence-specific DNA binding, high-throughput direct assay, PMID 40015273
- SPOM_SPNCRNA.1453 (SPNCRNA.1453), ncRNA: target of RNA polymerase II cis-regulatory region sequence-specific DNA binding, high-throughput direct assay, PMID 40015273
- SPOM_SPNCRNA.1473 (SPNCRNA.1473), ncRNA: target of RNA polymerase II cis-regulatory region sequence-specific DNA binding, high-throughput direct assay, PMID 40015273
- SPOM_SPNCRNA.1482 (SPNCRNA.1482), ncRNA: target of RNA polymerase II cis-regulatory region sequence-specific DNA binding, high-throughput direct assay, PMID 40015273
- SPOM_SPNCRNA.155 (SPNCRNA.155), ncRNA: target of RNA polymerase II cis-regulatory region sequence-specific DNA binding, high-throughput direct assay, PMID 40015273
- SPOM_SPNCRNA.1553 (SPNCRNA.1553), ncRNA: target of RNA polymerase II cis-regulatory region sequence-specific DNA binding, high-throughput direct assay, PMID 40015273
- SPOM_SPNCRNA.1554 (SPNCRNA.1554), ncRNA: target of RNA polymerase II cis-regulatory region sequence-specific DNA binding, high-throughput direct assay, PMID 40015273
- SPOM_SPNCRNA.156 (SPNCRNA.156), ncRNA: target of RNA polymerase II cis-regulatory region sequence-specific DNA binding, high-throughput direct assay, PMID 40015273
- SPOM_SPNCRNA.1571 (SPNCRNA.1571), ncRNA: target of RNA polymerase II cis-regulatory region sequence-specific DNA binding, high-throughput direct assay, PMID 40015273
- SPOM_SPNCRNA.1572 (SPNCRNA.1572), ncRNA: target of RNA polymerase II cis-regulatory region sequence-specific DNA binding, high-throughput direct assay, PMID 40015273
- SPOM_SPNCRNA.1583 (SPNCRNA.1583), ncRNA: target of RNA polymerase II cis-regulatory region sequence-specific DNA binding, high-throughput direct assay, PMID 40015273
- SPOM_SPNCRNA.1598 (SPNCRNA.1598), ncRNA: target of RNA polymerase II cis-regulatory region sequence-specific DNA binding, high-throughput direct assay, PMID 40015273
- SPOM_SPNCRNA.1599 (SPNCRNA.1599), ncRNA: target of RNA polymerase II cis-regulatory region sequence-specific DNA binding, high-throughput direct assay, PMID 40015273
- SPOM_SPNCRNA.1601 (SPNCRNA.1601), ncRNA: target of RNA polymerase II cis-regulatory region sequence-specific DNA binding, high-throughput direct assay, PMID 40015273
- SPOM_SPNCRNA.1607 (SPNCRNA.1607), ncRNA: target of RNA polymerase II cis-regulatory region sequence-specific DNA binding, high-throughput direct assay, PMID 40015273
- SPOM_SPNCRNA.1609 (SPNCRNA.1609), ncRNA: target of RNA polymerase II cis-regulatory region sequence-specific DNA binding, high-throughput direct assay, PMID 40015273
- SPOM_SPNCRNA.1617 (SPNCRNA.1617), ncRNA: target of RNA polymerase II cis-regulatory region sequence-specific DNA binding, high-throughput direct assay, PMID 40015273
- SPOM_SPNCRNA.1637 (SPNCRNA.1637), ncRNA: target of RNA polymerase II cis-regulatory region sequence-specific DNA binding, high-throughput direct assay, PMID 40015273
- SPOM_SPNCRNA.1645 (SPNCRNA.1645), ncRNA: target of RNA polymerase II cis-regulatory region sequence-specific DNA binding, high-throughput direct assay, PMID 40015273
- SPOM_SPNCRNA.2001 (SPNCRNA.2001), ncRNA: target of RNA polymerase II cis-regulatory region sequence-specific DNA binding, high-throughput direct assay, PMID 40015273
- SPOM_SPNCRNA.2002 (SPNCRNA.2002), ncRNA: target of RNA polymerase II cis-regulatory region sequence-specific DNA binding, high-throughput direct assay, PMID 40015273
- SPOM_SPNCRNA.216 (SPNCRNA.216), ncRNA: target of RNA polymerase II cis-regulatory region sequence-specific DNA binding, high-throughput direct assay, PMID 40015273
- SPOM_SPNCRNA.253 (SPNCRNA.253), ncRNA: target of RNA polymerase II cis-regulatory region sequence-specific DNA binding, high-throughput direct assay, PMID 40015273
- prl26 (SPNCRNA.26), ncRNA: target of RNA polymerase II cis-regulatory region sequence-specific DNA binding, high-throughput direct assay, PMID 40015273
- SPOM_SPNCRNA.275 (SPNCRNA.275), ncRNA: target of RNA polymerase II cis-regulatory region sequence-specific DNA binding, high-throughput direct assay, PMID 40015273
- SPOM_SPNCRNA.293 (SPNCRNA.293), ncRNA: target of RNA polymerase II cis-regulatory region sequence-specific DNA binding, high-throughput direct assay, PMID 40015273
- SPOM_SPNCRNA.298 (SPNCRNA.298), ncRNA: target of RNA polymerase II cis-regulatory region sequence-specific DNA binding, high-throughput direct assay, PMID 40015273
- SPOM_SPNCRNA.313 (SPNCRNA.313), ncRNA: target of RNA polymerase II cis-regulatory region sequence-specific DNA binding, high-throughput direct assay, PMID 40015273
- prl32 (SPNCRNA.32), ncRNA: target of RNA polymerase II cis-regulatory region sequence-specific DNA binding, high-throughput direct assay, PMID 40015273
- SPOM_SPNCRNA.328 (SPNCRNA.328), ncRNA: target of RNA polymerase II cis-regulatory region sequence-specific DNA binding, high-throughput direct assay, PMID 40015273
- SPOM_SPNCRNA.385 (SPNCRNA.385), ncRNA: target of RNA polymerase II cis-regulatory region sequence-specific DNA binding, high-throughput direct assay, PMID 40015273
- SPOM_SPNCRNA.397 (SPNCRNA.397), ncRNA: target of RNA polymerase II cis-regulatory region sequence-specific DNA binding, high-throughput direct assay, PMID 40015273
- SPOM_SPNCRNA.415 (SPNCRNA.415), ncRNA: target of RNA polymerase II cis-regulatory region sequence-specific DNA binding, high-throughput direct assay, PMID 40015273
- SPOM_SPNCRNA.453 (SPNCRNA.453), ncRNA: target of RNA polymerase II cis-regulatory region sequence-specific DNA binding, high-throughput direct assay, PMID 40015273
- SPOM_SPNCRNA.466 (SPNCRNA.466), ncRNA: target of RNA polymerase II cis-regulatory region sequence-specific DNA binding, high-throughput direct assay, PMID 40015273
- SPOM_SPNCRNA.529 (SPNCRNA.529), ncRNA: target of RNA polymerase II cis-regulatory region sequence-specific DNA binding, high-throughput direct assay, PMID 40015273
- SPNCRNA.5824: target of RNA polymerase II cis-regulatory region sequence-specific DNA binding, high-throughput direct assay, PMID 40015273
- SPOM_SPNCRNA.603 (SPNCRNA.603), ncRNA: target of RNA polymerase II cis-regulatory region sequence-specific DNA binding, high-throughput direct assay, PMID 40015273
- SPOM_SPNCRNA.604 (SPNCRNA.604), ncRNA: target of RNA polymerase II cis-regulatory region sequence-specific DNA binding, high-throughput direct assay, PMID 40015273
- SPOM_SPNCRNA.624 (SPNCRNA.624), ncRNA: target of RNA polymerase II cis-regulatory region sequence-specific DNA binding, high-throughput direct assay, PMID 40015273
- SPOM_SPNCRNA.626 (SPNCRNA.626), ncRNA: target of RNA polymerase II cis-regulatory region sequence-specific DNA binding, high-throughput direct assay, PMID 40015273
- SPOM_SPNCRNA.628 (SPNCRNA.628), ncRNA: target of RNA polymerase II cis-regulatory region sequence-specific DNA binding, high-throughput direct assay, PMID 40015273
- SPOM_SPNCRNA.651 (SPNCRNA.651), ncRNA: target of RNA polymerase II cis-regulatory region sequence-specific DNA binding, high-throughput direct assay, PMID 40015273
- SPOM_SPNCRNA.653 (SPNCRNA.653), ncRNA: target of RNA polymerase II cis-regulatory region sequence-specific DNA binding, high-throughput direct assay, PMID 40015273
- SPOM_SPNCRNA.658 (SPNCRNA.658), ncRNA: target of RNA polymerase II cis-regulatory region sequence-specific DNA binding, high-throughput direct assay, PMID 40015273
- SPOM_SPNCRNA.664 (SPNCRNA.664), ncRNA: target of RNA polymerase II cis-regulatory region sequence-specific DNA binding, high-throughput direct assay, PMID 40015273
- SPOM_SPNCRNA.679 (SPNCRNA.679), ncRNA: target of RNA polymerase II cis-regulatory region sequence-specific DNA binding, high-throughput direct assay, PMID 40015273
- SPOM_SPNCRNA.740 (SPNCRNA.740), ncRNA: target of RNA polymerase II cis-regulatory region sequence-specific DNA binding, high-throughput direct assay, PMID 40015273
- SPOM_SPNCRNA.766 (SPNCRNA.766), ncRNA: target of RNA polymerase II cis-regulatory region sequence-specific DNA binding, high-throughput direct assay, PMID 40015273
- SPOM_SPNCRNA.767 (SPNCRNA.767), ncRNA: target of RNA polymerase II cis-regulatory region sequence-specific DNA binding, high-throughput direct assay, PMID 40015273
- SPOM_SPNCRNA.782 (SPNCRNA.782), ncRNA: target of RNA polymerase II cis-regulatory region sequence-specific DNA binding, high-throughput direct assay, PMID 40015273
- SPOM_SPNCRNA.784 (SPNCRNA.784), ncRNA: target of RNA polymerase II cis-regulatory region sequence-specific DNA binding, high-throughput direct assay, PMID 40015273
- SPOM_SPNCRNA.801 (SPNCRNA.801), ncRNA: target of RNA polymerase II cis-regulatory region sequence-specific DNA binding, high-throughput direct assay, PMID 40015273
- SPOM_SPNCRNA.872 (SPNCRNA.872), ncRNA: target of RNA polymerase II cis-regulatory region sequence-specific DNA binding, high-throughput direct assay, PMID 40015273
- SPOM_SPNCRNA.873 (SPNCRNA.873), ncRNA: target of RNA polymerase II cis-regulatory region sequence-specific DNA binding, high-throughput direct assay, PMID 40015273
- SPOM_SPNCRNA.877 (SPNCRNA.877), ncRNA: target of RNA polymerase II cis-regulatory region sequence-specific DNA binding, high-throughput direct assay, PMID 40015273
- SPOM_SPNCRNA.879 (SPNCRNA.879), ncRNA: target of RNA polymerase II cis-regulatory region sequence-specific DNA binding, high-throughput direct assay, PMID 40015273
- SPOM_SPNCRNA.900 (SPNCRNA.900), ncRNA: target of RNA polymerase II cis-regulatory region sequence-specific DNA binding, high-throughput direct assay, PMID 40015273
- SPOM_SPNCRNA.909 (SPNCRNA.909), ncRNA: target of RNA polymerase II cis-regulatory region sequence-specific DNA binding, high-throughput direct assay, PMID 40015273
- SPOM_SPNCRNA.910 (SPNCRNA.910), ncRNA: target of RNA polymerase II cis-regulatory region sequence-specific DNA binding, high-throughput direct assay, PMID 40015273
- SPOM_SPNCRNA.917 (SPNCRNA.917), ncRNA: target of RNA polymerase II cis-regulatory region sequence-specific DNA binding, high-throughput direct assay, PMID 40015273
- SPOM_SPNCRNA.92 (SPNCRNA.92), ncRNA: target of RNA polymerase II cis-regulatory region sequence-specific DNA binding, high-throughput direct assay, PMID 40015273
- SPOM_SPNCRNA.93 (SPNCRNA.93), ncRNA: target of RNA polymerase II cis-regulatory region sequence-specific DNA binding, high-throughput direct assay, PMID 40015273
- SPOM_SPNCRNA.934 (SPNCRNA.934), ncRNA: target of RNA polymerase II cis-regulatory region sequence-specific DNA binding, high-throughput direct assay, PMID 40015273
- SPOM_SPNCRNA.941 (SPNCRNA.941), ncRNA: target of RNA polymerase II cis-regulatory region sequence-specific DNA binding, high-throughput direct assay, PMID 40015273
- SPOM_SPNCRNA.954 (SPNCRNA.954), ncRNA: target of RNA polymerase II cis-regulatory region sequence-specific DNA binding, high-throughput direct assay, PMID 40015273
- SPOM_SPNCRNA.995 (SPNCRNA.995), ncRNA: target of RNA polymerase II cis-regulatory region sequence-specific DNA binding, high-throughput direct assay, PMID 40015273
- SPOM_SPNCRNA.996 (SPNCRNA.996), ncRNA: target of RNA polymerase II cis-regulatory region sequence-specific DNA binding, high-throughput direct assay, PMID 40015273

Regulon: php3 regulon
Regulator gene: SPAC23C11.08, CCAAT-binding factor complex subunit Php3
